Schematic illustrating how perioperative stress disrupts neuroplastic and circadian signaling through epigenetic dysregulation, and how HDAC inhibition mitigates these alterations
Epigenetically driven impairment of BDNF–ARC signaling contributes to circadian and cognitive disarray in a mouse model of postoperative delirium. Hari Prasad Osuru, et al. Alzheimers Dement. 2026 Jun;22(6). PMC13269003, F8

Schematic illustrating how perioperative stress disrupts neuroplastic and circadian signaling through epigenetic dysregulation, and how HDAC inhibition mitigates these alterations. Under physiological conditions, BDNF–TrkB signaling engages the MEK/ERK–CREB pathway to support activity‐dependent gene expression and synaptic integrity, while circadian transcription factors (BMAL1:CLOCK) rhythmically gate neuroplastic programs. Exposure to anesthesia, surgery, and ICU‐like stress (ASI) is associated with epigenetic alterations, reduced neuroplastic and circadian gene expression, and disrupted dendritic architecture, coinciding with delirium‐like phenotypes. HDAC inhibition with SAHA restores histone acetylation, reengages neuroplastic and circadian signaling, and is associated with reduced delirium‐like deficits

Possible Homo sapiens genes, matched automatically to the figure's text: BDNF, CLOCK, ARC, PER2, PER1, PER3, CRY2, CRY1
Possible Mus musculus genes, matched automatically to the figure's text: Bdnf, Clock, Arc, Per2, Per1, Per3, Cry2, Cry1
